Causal activity model. Organism: Xenopus tropicalis.

1. water channel activity, enabled by aqp4 [PMID 29437797]
   occurs in: plasma membrane [GO_REF:0000024]
   part of: water transport [PMID 29437797]

Gene products: aqp4

Model: aqp4 in water transport in Xenopus